Text mining of the figure suggests these Homo sapiens genes: SMAD7, HDAC7, SMAD1, ACTA1, HDAC8, ACTG1, ACTC1, SIRT3, ACTA2, ACTB, DSTN, CFL1, SMAD5, SMAD6, SMAD9, HDAC10, HDAC3, HDAC9, HDAC4, SIRT2, ACTG2, SMAD3, SIRT6, SMAD4, CFL2, SIRT1, HDAC6, HDAC11, SIRT7, SMAD2, HDAC5, SIRT4, HDAC2, SIRT5, HDAC1

Caption: Schematic of BMP signaling in promoting axon regeneration. BMP can activate a pro-regenerative transcriptional program through the Smad-mediated canonical pathway. Smad1 works together with histone-modifying enzymes to increase histone acetylation levels, which in turn facilitates Smad1 promoter binding and transcription of regeneration-associated genes (RAGs) by way of local chromatin relaxation. BMP also regulates local cytoskeletal assembly through non-canonical pathways, such as LIMK-cofilin signaling. Retrogradely transported signaling endosomes may control microtubule stability and link cytoskeletal and nuclear responses to BMPs.
Paper: BMP Signaling in Axon Regeneration. Jian Zhong, et al. Curr Opin Neurobiol. ;0:127-134. PMC4122622, F2
Pathway figure: BMP signaling in promoting axon regeneration
